Text mining of the figure suggests these Homo sapiens genes: FGF9, FGF10, SHH

Caption: Model of the interplay between the fibroblast growth factor (FGF), SHH and transforming growth factor (TGF)-β pathway during embryonic lung branching morphogenesis and fibrogenesis in patients with idiopathic pulmonary fibrosis (IPF). a) Model of the interactions between the mesothelial, mesenchymal and epithelial cells during lung pseudoglandular stage. The arrow shows the interactions between the different genes of interest. Transcription factors are in blue. The dashed arrows depict the biological effects of these genes of interest. Note the negative regulation of GLI by TGF-β receptors in the light green box. See the main text for further details. Haematoxylin eosin staining of a mouse embryonic mouse lung at E14.5 during the pseudoglandular stage is shown. Scale bar=80 µm. b) Model of the interactions between the mesothelial, mesenchymal and epithelial cells during lung fibrogenesis in adult. Note the positive regulation of GLI by TGF-β receptors in the light orange box. See main text for further details. Haematoxylin eosin staining of an epithelial metaplasia region in a human lung of a patient with IPF is shown. ep: epithelium; mes: mesenchyme.
Paper: Chaotic activation of developmental signalling pathways drives idiopathic pulmonary fibrosis. Antoine Froidure, et al. Eur Respir Rev. 2020 Dec 31;29(158):190140. PMC9488512, F3
Pathway figure: Chaotic activation of developmental signalling pathways drives idiopathic pulmonary fibrosis
